A lipid-related gene of Mus musculus (LIPID MAPS Proteome Database).

Similarity: Belongs to the glycosyl hydrolase 27 family.
Subunit: Homodimer.
GO function: alpha-galactosidase activity (IBA)
GO process: glycoside catabolic process (IBA); glycosylceramide catabolic process (IBA); oligosaccharide metabolic process (IBA)
GO component: cytoplasm (IBA)
Domains: Aldolase-type TIM barrel; Glycoside hydrolase superfamily; Glycoside hydrolase, clan GH-D; Glycoside hydrolase, family 27; Glycosyl hydrolase, family 13, all-beta

Name of this entry: Naga, N-acetyl galactosaminidase, alpha (Mus musculus).